EC 3.5.1.108: UDP-3-O-acyl-N-acetylglucosamine deacetylase (BRENDA) (part 6 of 8)
Reaction: UDP-3-O-[(3R)-3-hydroxymyristoyl]-N-acetyl-alpha-D-glucosamine + H2O = UDP-3-O-[(3R)-3-hydroxymyristoyl]-alpha-D-glucosamine + acetate

Kalinin, D.V.; Holl, R. Insights into the zinc-dependent deacetylase LpxC biochemical properties and inhibitor design (2016), Curr. Top. Med. Chem., 16, 2379-2430 .
Organisms: Aquifex aeolicus, Escherichia coli, Pseudomonas aeruginosa, Pseudomonas aeruginosa ATCC 15692
Inhibitors (-): (4R)-N-hydroxy-2-[(4-methoxyphenyl)methyl]-4,5-dihydro-1,3-oxazole-4-carboxamide (0.001 mg/ml, 10% inhibition) [Escherichia coli]; (4R)-N-hydroxy-2-[(E)-2-(4-methoxyphenyl)ethenyl]-4,5-dihydro-1,3-oxazole-4-carboxamide (0.001 mg/ml, 48% inhibition) [Escherichia coli]; (4R)-N-hydroxy-2-[(E)-2-(4-nitrophenyl)ethenyl]-4,5-dihydro-1,3-oxazole-4-carboxamide (0.001 mg/ml, 1% inhibition) [Escherichia coli]; (4R)-N-hydroxy-2-[(E)-2-phenylethenyl]-4,5-dihydro-1,3-oxazole-4-carboxamide (0.001 mg/ml, 39% inhibition) [Escherichia coli]; (4R)-N-hydroxy-2-[(E)-2-[3-(trifluoromethyl)phenyl]ethenyl]-4,5-dihydro-1,3-oxazole-4-carboxamide (0.001 mg/ml, 32% inhibition) [Escherichia coli]; (4R)-N-hydroxy-2-[(thiophen-2-yl)methyl]-4,5-dihydro-1,3-oxazole-4-carboxamide (0.001 mg/ml, 17% inhibition) [Escherichia coli]; (4R)-N-hydroxy-2-[3-(trifluoromethoxy)phenyl]-4,5-dihydro-1,3-oxazole-4-carboxamide (0.001 mg/ml, 64% inhibition) [Escherichia coli]; (4R)-N-hydroxy-2-[3-(trifluoromethyl)phenyl]-4,5-dihydro-1,3-oxazole-4-carboxamide (0.001 mg/ml, 59% inhibition; 0.001 mg/ml, 65% inhibition) [Escherichia coli]; (4R)-N-hydroxy-2-[4-(trifluoromethoxy)phenyl]-4,5-dihydro-1,3-oxazole-4-carboxamide (0.001 mg/ml, 79% inhibition) [Escherichia coli]; (4R)-N-hydroxy-2-[4-(trifluoromethyl)phenyl]-4,5-dihydro-1,3-oxazole-4-carboxamide [Pseudomonas aeruginosa]; (4R)-N-hydroxy-2-[4-methoxy-3,5-bis(trifluoromethoxy)phenyl]-4,5-dihydro-1,3-thiazole-4-carboxamide [Pseudomonas aeruginosa]; (4R)-N-hydroxy-2-[4-methoxy-3-(trifluoromethoxy)phenyl]-4,5-dihydro-1,3-oxazole-4-carboxamide [Pseudomonas aeruginosa]; (4R)-N-hydroxy-2-[4-methoxy-3-propyl-5-(trifluoromethoxy)phenyl]-4,5-dihydro-1,3-oxazole-4-carboxamide [Pseudomonas aeruginosa]; (4R)-N-hydroxy-2-[4-[(3-methylbut-2-en-1-yl)oxy]-3-(trifluoromethoxy)phenyl]-4,5-dihydro-1,3-oxazole-4-carboxamide [Pseudomonas aeruginosa]; (4R)-N-hydroxy-2-[4-[(3-nitrophenoxy)methyl]phenyl]-4,5-dihydro-1,3-oxazole-4-carboxamide [Pseudomonas aeruginosa]; (4R)-N-hydroxy-2-[4-[(3-nitrophenyl)methoxy]phenyl]-4,5-dihydro-1,3-oxazole-4-carboxamide [Pseudomonas aeruginosa]; (4R)-N-hydroxy-2-[4-[(E)-phenyldiazenyl]phenyl]-4,5-dihydro-1,3-oxazole-4-carboxamide (0.001 mg/ml, 71% inhibition) [Escherichia coli]; (4R)-N-hydroxy-2-[4-[(prop-2-en-1-yl)oxy]-3-(trifluoromethoxy)phenyl]-4,5-dihydro-1,3-oxazole-4-carboxamide [Pseudomonas aeruginosa]; (4R)-N-hydroxy-2-[4-[(prop-2-en-1-yl)oxy]-3-(trifluoromethyl)phenyl]-4,5-dihydro-1,3-oxazole-4-carboxamide [Pseudomonas aeruginosa]; (4R)-N-hydroxy-2-[6-(trifluoromethyl)pyridin-3-yl]-4,5-dihydro-1,3-oxazole-4-carboxamide [Pseudomonas aeruginosa]; 1,5-anhydro-2,3-dideoxy-2-[2-(hydroxyamino)-2-oxoethyl]-D-ribo-hexitol [Escherichia coli]; 1,5-anhydro-2,4-dideoxy-2-[2-(hydroxyamino)-2-oxoethyl]-3-O-tetradecanoyl-D-xylo-hexitol (0.001 mg/ml, 18% inhibition) [Escherichia coli]; 1,5-anhydro-2,6-dideoxy-2-[2-(hydroxyamino)-2-oxoethyl]-3-O-tetradecanoyl-D-glucitol (0.001 mg/ml, 15% inhibition) [Escherichia coli]; 1,5-anhydro-2-deoxy-2-[2-(hydroxyamino)-2-oxoethyl]-3-O-tetradecanoyl-D-glucitol (0.001 mg/ml, 51% inhibition) [Escherichia coli]; 1,5-anhydro-2-deoxy-2-[2-(hydroxyamino)-2-oxoethyl]-3-O-tetradecyl-D-glucitol (0.001 mg/ml, 13% inhibition) [Escherichia coli]; 1,5-anhydro-2-deoxy-2-[2-(hydroxyamino)-2-oxoethyl]-3-O-[(3S)-3-hydroxyhexadecanoyl]-D-glucitol [Escherichia coli, Pseudomonas aeruginosa]; 1,5-anhydro-2-deoxy-2-[2-(hydroxyamino)-2-oxoethyl]-4-O-methyl-3-O-tetradecanoyl-D-glucitol (0.001 mg/ml, 30% inhibition) [Escherichia coli]; 1,5-anhydro-2-deoxy-2-[2-(hydroxyamino)-2-oxoethyl]-6-O-methyl-3-O-tetradecanoyl-D-glucitol (0.001 mg/ml, 3% inhibition) [Escherichia coli]; 1,5-anhydro-2-deoxy-3-O-hexadecanoyl-2-[2-(hydroxyamino)-2-oxoethyl]-D-glucitol (0.001 mg/ml, 11% inhibition) [Escherichia coli]; 1,5-anhydro-2-deoxy-3-O-hexanoyl-2-[2-(hydroxyamino)-2-oxoethyl]-D-glucitol [Escherichia coli]; 1,5-anhydro-2-deoxy-3-O-hexanoyl-2-[[hydroxy(methyl)phosphoryl]methyl]-D-glucitol [Escherichia coli, Pseudomonas aeruginosa]
Inhibitors (-): 1,5-anhydro-3-O-benzoyl-2-deoxy-2-[2-(hydroxyamino)-2-oxoethyl]-D-glucitol (0.001 mg/ml, 53% inhibition) [Escherichia coli]; 1-benzyl-N-hydroxy-4-[4-(phenylethynyl)benzamido]piperidine-4-carboxamide [Pseudomonas aeruginosa]; 1-hydroxy-4-[4-[(3R)-4-(hydroxyamino)-3-(methanesulfonyl)-3-methyl-4-oxobutyl]phenoxy]pyridin-1-ium [Pseudomonas aeruginosa]; 2-(4-fluorophenyl)-N-hydroxy-4,5-dihydro-1,3-thiazole-4-carboxamide [Pseudomonas aeruginosa]; 2-(5-fluoro-1H-indol-2-yl)-N-hydroxy-5,6-dihydro-4H-1,3-oxazine-4-carboxamide [Pseudomonas aeruginosa]; 2-[([1,1'-biphenyl]-4-yl)methoxy]-N,3-dihydroxy-2-methylpropanamide [Pseudomonas aeruginosa]; 2-[4-fluoro-3-(trifluoromethyl)phenyl]-N-hydroxy-5,6-dihydro-4H-1,3-oxazine-4-carboxamide [Pseudomonas aeruginosa]; 2-[[([1,1'-biphenyl]-4-yl)oxy]methyl]-N,3-dihydroxy-2-methylpropanamide [Pseudomonas aeruginosa]; 3-([1,1'-biphenyl]-4-sulfonyl)-N-hydroxy-2-(methanesulfonyl)-2-methylpropanamide [Pseudomonas aeruginosa]; 3-ethoxy-4-fluoro-N-[(2R)-3-hydroxy-1-(hydroxyamino)-1-oxopropan-2-yl]benzamide [Pseudomonas aeruginosa]; 3-[([1,1'-biphenyl]-4-yl)oxy]-N-hydroxy-2-(methanesulfonyl)-2-methylpropanamide [Pseudomonas aeruginosa]; 3-[([1,1'-biphenyl]-4-yl)sulfanyl]-N-hydroxy-2-(methanesulfonyl)-2-methylpropanamide [Pseudomonas aeruginosa]; 4'-ethyl-N-[(2S,3R)-3-hydroxy-1-(hydroxyamino)-1-oxobutan-2-yl][1,1'-biphenyl]-4-carboxamide [Pseudomonas aeruginosa]; 4'-[(3R)-4-(hydroxyamino)-3-(methanesulfonyl)-3-methyl-4-oxobutyl][1,1'-biphenyl]-3-carboxamide [Pseudomonas aeruginosa]; 4'-[(3R)-4-(hydroxyamino)-3-(methanesulfonyl)-3-methyl-4-oxobutyl][1,1'-biphenyl]-4-carboxylic acid [Pseudomonas aeruginosa]; 4-(4-[[4-(cyanomethyl)phenyl]ethynyl]phenyl)-N-[(2S,3R)-3-hydroxy-1-(hydroxyamino)-1-oxobutan-2-yl]piperazine-1-carboxamide [Escherichia coli]; 4-([1,1'-biphenyl]-4-yl)-N-hydroxy-2-(hydroxymethyl)-2-methylbutanamide [Pseudomonas aeruginosa]; 4-([1,1'-biphenyl]-4-yl)-N-hydroxy-2-(methanesulfonyl)butanamide [Pseudomonas aeruginosa]; 4-([1,1'-biphenyl]-4-yl)-N-[(2S)-3-hydroxy-1-(hydroxyamino)-3-methyl-1-oxobutan-2-yl]piperazine-1-carboxamide [Escherichia coli]; 4-([1,1'-biphenyl]-4-yl)-N-[(2S)-3-hydroxy-1-(hydroxyamino)-3-methyl-1-oxobutan-2-yl]piperidine-1-carboxamide [Escherichia coli]; 4-([1,1'-biphenyl]-4-yl)-N-[(2S,3R)-3-hydroxy-1-(hydroxyamino)-1-oxobutan-2-yl]piperazine-1-carboxamide [Escherichia coli]; 4-([1,1'-biphenyl]-4-yl)-N-[(2S,3R)-3-hydroxy-1-(hydroxyamino)-1-oxobutan-2-yl]piperidine-1-carboxamide [Escherichia coli]; 4-([4'-[(3R)-4-(hydroxyamino)-3-(methanesulfonyl)-3-methyl-4-oxobutyl][1,1'-biphenyl]-4-yl]oxy)butanoic acid [Pseudomonas aeruginosa]; 4-([4-[(4-[[(2R,6S)-2,6-dimethylmorpholin-4-yl]methyl]phenyl)ethynyl]phenoxy]methyl)-N-hydroxyoxane-4-carboxamide [Pseudomonas aeruginosa]; 4-([[4-(4-chlorophenoxy)phenyl]sulfanyl]methyl)-N-hydroxyoxane-4-carboxamide [Pseudomonas aeruginosa]; 4-[(4-[[4-([2-[(dimethylamino)methyl]morpholin-4-yl]methyl)phenyl]ethynyl]phenoxy)methyl]-N-hydroxyoxane-4-carboxamide [Pseudomonas aeruginosa]; 4-[(but-3-en-1-yl)oxy]-N-[(2R)-3-hydroxy-1-(hydroxyamino)-1-oxopropan-2-yl]benzamide [Pseudomonas aeruginosa]; 4-[4-[(4-aminophenyl)ethynyl]phenyl]-N-[(2S,3R)-3-hydroxy-1-(hydroxyamino)-1-oxobutan-2-yl]piperazine-1-carboxamide [Escherichia coli]; 4-[4-[(4-chlorophenyl)ethynyl]phenyl]-N-[(2S,3R)-3-hydroxy-1-(hydroxyamino)-1-oxobutan-2-yl]piperazine-1-carboxamide [Escherichia coli]; 4-[4-[(4-fluorophenyl)ethynyl]phenyl]-N-[(2S,3R)-3-hydroxy-1-(hydroxyamino)-1-oxobutan-2-yl]piperazine-1-carboxamide [Escherichia coli]; 4-[[([1,1'-biphenyl]-4-yl)oxy]methyl]-N-hydroxyoxane-4-carboxamide [Pseudomonas aeruginosa]; 4-[[4-(benzyloxy)phenoxy]methyl]-N-hydroxyoxane-4-carboxamide [Pseudomonas aeruginosa]; 4-[[4-([4-[(4-acetylpiperazin-1-yl)methyl]phenyl]ethynyl)phenoxy]methyl]-N-hydroxyoxane-4-carboxamide [Pseudomonas aeruginosa]; 5'-deoxy-5'-[2-([(E)-[(2,3,4-trihydroxyphenyl)methylidene]amino]oxy)acetamido]uridine [Escherichia coli]; 5'-O-[(E)-[(2,3,4-trihydroxyphenyl)methylidene]amino]uridine [Escherichia coli]
Inhibitors (-): 5'-O-[(E)-[(3,4-dihydroxyphenyl)methylidene]amino]uridine [Escherichia coli]; 5-ethyl-5-(2-oxo-2-[4-[4-(phenylethynyl)phenyl]piperidin-1-yl]ethyl)imidazolidine-2,4-dione [Escherichia coli]; 5-methyl-5-(2-oxo-2-[4-[4-(phenylethynyl)phenyl]piperazin-1-yl]ethyl)imidazolidine-2,4-dione [Escherichia coli]; 5-methyl-5-(2-oxo-2-[4-[4-(phenylethynyl)phenyl]piperidin-1-yl]ethyl)imidazolidine-2,4-dione [Escherichia coli]; N-hydroxy-1,1-dioxo-4-[4-(phenylethynyl)benzamido]-1lambda6-thiane-4-carboxamide [Pseudomonas aeruginosa]; N-hydroxy-2-[(1R)-2-hydroxy-1-[4-(phenylethynyl)phenyl]ethoxy]acetamide [Escherichia coli]; N-hydroxy-2-[(1R)-2-hydroxy-1-[4-([4-[(morpholin-4-yl)methyl]phenyl]ethynyl)phenyl]ethoxy]acetamide [Escherichia coli]; N-hydroxy-2-[(1S)-2-hydroxy-1-[4-(phenylethynyl)phenyl]ethoxy]acetamide [Escherichia coli]; N-hydroxy-2-[(1S)-2-hydroxy-1-[4-([4-[(morpholin-4-yl)methyl]phenyl]ethynyl)phenyl]ethoxy]acetamide [Escherichia coli]; N-hydroxy-2-[4-(trifluoromethoxy)phenyl]-4,5-dihydro-1,3-thiazole-4-carboxamide [Pseudomonas aeruginosa]; N-hydroxy-2-[[4-([4-[(morpholin-4-yl)methyl]phenyl]ethynyl)phenyl]methoxy]acetamide [Escherichia coli]; N-hydroxy-4-([4-[(4-[[4-(propan-2-yl)piperazin-1-yl]methyl]phenyl)ethynyl]phenoxy]methyl)oxane-4-carboxamide [Pseudomonas aeruginosa]; N-hydroxy-4-([[4-([4-[(morpholin-4-yl)methyl]phenyl]ethynyl)phenyl]sulfanyl]methyl)oxane-4-carboxamide [Pseudomonas aeruginosa]; N-hydroxy-4-methoxy-1-[[4-([4-[(morpholin-4-yl)methyl]phenyl]ethynyl)phenoxy]methyl]cyclohexane-1-carboxamide [Pseudomonas aeruginosa]; N-hydroxy-4-[(4-phenoxyphenoxy)methyl]oxane-4-carboxamide [Pseudomonas aeruginosa]; N-hydroxy-4-[(4-[[4-([4-[2-(1H-imidazol-1-yl)ethyl]piperazin-1-yl]methyl)phenyl]ethynyl]phenoxy)methyl]oxane-4-carboxamide [Pseudomonas aeruginosa]; N-hydroxy-4-[(4-[[4-([4-[2-(morpholin-4-yl)-2-oxoethyl]piperazin-1-yl]methyl)phenyl]ethynyl]phenoxy)methyl]oxane-4-carboxamide [Pseudomonas aeruginosa]; N-hydroxy-4-[(4-[[4-([4-[2-(morpholin-4-yl)ethyl]piperazin-1-yl]methyl)phenyl]ethynyl]phenoxy)methyl]oxane-4-carboxamide [Pseudomonas aeruginosa]; N-hydroxy-4-[(4-[[4-([[(4-methoxyphenyl)methyl]amino]methyl)phenyl]ethynyl]phenoxy)methyl]oxane-4-carboxamide [Pseudomonas aeruginosa]; N-hydroxy-4-[4-(phenylethynyl)benzamido]oxane-4-carboxamide [Pseudomonas aeruginosa]; N-hydroxy-4-[4-(phenylethynyl)benzamido]piperidine-4-carboxamide [Pseudomonas aeruginosa]; N-hydroxy-4-[4-(phenylethynyl)benzamido]thiane-4-carboxamide [Pseudomonas aeruginosa]; N-hydroxy-4-[[4-(4-phenylbuta-1,3-diyn-1-yl)phenoxy]methyl]oxane-4-carboxamide [Pseudomonas aeruginosa]; N-hydroxy-4-[[4-(5-hydroxy-5-methylhexa-1,3-diyn-1-yl)phenoxy]methyl]oxane-4-carboxamide [Pseudomonas aeruginosa]; N-hydroxy-4-[[4-([4-[(4-methylpiperazin-1-yl)methyl]phenyl]ethynyl)phenoxy]methyl]oxane-4-carboxamide [Pseudomonas aeruginosa]; N-hydroxy-4-[[4-([4-[(morpholin-4-yl)methyl]phenyl]ethynyl)benzene-1-sulfinyl]methyl]oxane-4-carboxamide [Pseudomonas aeruginosa]; N-hydroxy-4-[[4-([4-[(morpholin-4-yl)methyl]phenyl]ethynyl)phenoxy]methyl]oxane-4-carboxamide [Pseudomonas aeruginosa]; N-hydroxy-N2-([2-[4-(phenylethynyl)phenyl]ethyl]carbamoyl)-L-threoninamide [Escherichia coli]; N-hydroxy-N2-([[4-(phenylethynyl)phenyl]methyl]carbamoyl)-L-threoninamide [Escherichia coli]; N-hydroxy-Nalpha-[4-(phenylethynyl)benzoyl]-L-histidinamide [Pseudomonas aeruginosa]; N-[(1R)-2-(hydroxyamino)-2-oxo-1-phenylethyl]-4-(phenylethynyl)benzamide [Pseudomonas aeruginosa]; N-[(1S)-2-(hydroxyamino)-2-oxo-1-phenylethyl]-4-(phenylethynyl)benzamide [Pseudomonas aeruginosa]; N-[(2R)-1-(hydroxyamino)-3-(methanesulfonyl)-1-oxopropan-2-yl]-4-(phenylethynyl)benzamide [Pseudomonas aeruginosa]; N-[(2R)-1-(hydroxyamino)-3-(methylsulfanyl)-1-oxopropan-2-yl]-4-(phenylethynyl)benzamide [Pseudomonas aeruginosa]; N-[(2R)-3-hydroxy-1-(hydroxyamino)-1-oxopropan-2-yl]-1H-indazole-3-carboxamide [Pseudomonas aeruginosa]; N-[(2R)-3-hydroxy-1-(hydroxyamino)-1-oxopropan-2-yl]-4-(phenylethynyl)benzamide [Pseudomonas aeruginosa]
Inhibitors (-): N-[(2R)-3-hydroxy-1-(hydroxyamino)-1-oxopropan-2-yl]-4-(trifluoromethoxy)benzamide [Pseudomonas aeruginosa]; N-[(2R)-3-hydroxy-1-(hydroxyamino)-1-oxopropan-2-yl]-4-[(prop-2-en-1-yl)oxy]-3-(trifluoromethoxy)benzamide [Pseudomonas aeruginosa]; N-[(2S)-3-amino-1-(hydroxyamino)-1-oxopropan-2-yl]-4-(phenylethynyl)benzamide [Pseudomonas aeruginosa]; N-[(2S)-3-amino-1-(hydroxyamino)-1-oxopropan-2-yl]-4-[4-(phenylethynyl)phenyl]piperidine-1-carboxamide [Escherichia coli]; N-[(2S)-3-hydroxy-1-(hydroxyamino)-1-oxopropan-2-yl]-4-(phenylethynyl)benzamide [Pseudomonas aeruginosa]; N-[(2S)-3-hydroxy-1-(hydroxyamino)-3-methyl-1-oxobutan-2-yl]-4-[4-(phenylethynyl)phenyl]piperazine-1-carboxamide [Escherichia coli]; N-[(2S,3R)-3-amino-1-(hydroxyamino)-1-oxobutan-2-yl]-4-[4-(phenylethynyl)phenyl]piperazine-1-carboxamide [Escherichia coli]; N-[(2S,3R)-3-hydroxy-1-(hydroxyamino)-1-oxobutan-2-yl]-3-[3-(phenylethynyl)phenyl]pyrrolidine-1-carboxamide [Escherichia coli]; N-[(2S,3R)-3-hydroxy-1-(hydroxyamino)-1-oxobutan-2-yl]-3-[4-(phenylethynyl)phenyl]piperidine-1-carboxamide [Escherichia coli]; N-[(2S,3R)-3-hydroxy-1-(hydroxyamino)-1-oxobutan-2-yl]-3-[4-(phenylethynyl)phenyl]pyrrolidine-1-carboxamide [Escherichia coli]; N-[(2S,3R)-3-hydroxy-1-(hydroxyamino)-1-oxobutan-2-yl]-4-(4-[[4-(hydroxymethyl)phenyl]ethynyl]phenyl)piperazine-1-carboxamide [Escherichia coli]; N-[(2S,3R)-3-hydroxy-1-(hydroxyamino)-1-oxobutan-2-yl]-4-(4-[[4-(morpholin-4-yl)phenyl]ethynyl]phenyl)piperazine-1-carboxamide [Escherichia coli]; N-[(2S,3R)-3-hydroxy-1-(hydroxyamino)-1-oxobutan-2-yl]-4-(4-[[4-(piperazin-1-yl)phenyl]ethynyl]phenyl)piperazine-1-carboxamide [Escherichia coli]; N-[(2S,3R)-3-hydroxy-1-(hydroxyamino)-1-oxobutan-2-yl]-4-(4-[[4-(trifluoromethyl)phenyl]ethynyl]phenyl)piperazine-1-carboxamide [Escherichia coli]; N-[(2S,3R)-3-hydroxy-1-(hydroxyamino)-1-oxobutan-2-yl]-4-(phenylethynyl)benzamide [Pseudomonas aeruginosa]; N-[(2S,3R)-3-hydroxy-1-(hydroxyamino)-1-oxobutan-2-yl]-4-(phenylethynyl)piperidine-1-carboxamide [Escherichia coli]; N-[(2S,3R)-3-hydroxy-1-(hydroxyamino)-1-oxobutan-2-yl]-4-([4-[(morpholin-4-yl)methyl]phenyl]ethynyl)benzamide [Escherichia coli]; N-[(2S,3R)-3-hydroxy-1-(hydroxyamino)-1-oxobutan-2-yl]-4-phenylpiperidine-1-carboxamide [Escherichia coli]; N-[(2S,3R)-3-hydroxy-1-(hydroxyamino)-1-oxobutan-2-yl]-4-[4'-(morpholin-4-yl)[1,1'-biphenyl]-4-yl]piperazine-1-carboxamide [Escherichia coli]; N-[(2S,3R)-3-hydroxy-1-(hydroxyamino)-1-oxobutan-2-yl]-4-[4-(1,3-thiazol-5-yl)phenyl]piperazine-1-carboxamide [Escherichia coli]; N-[(2S,3R)-3-hydroxy-1-(hydroxyamino)-1-oxobutan-2-yl]-4-[4-(phenylethynyl)phenyl]piperazine-1-carboxamide [Escherichia coli]; N-[(2S,3R)-3-hydroxy-1-(hydroxyamino)-1-oxobutan-2-yl]-4-[4-(phenylethynyl)phenyl]piperidine-1-carboxamide [Escherichia coli]; N-[(2S,3R)-3-hydroxy-1-(hydroxyamino)-1-oxobutan-2-yl]-4-[4-([4-[(morpholin-4-yl)methyl]phenyl]ethynyl)phenyl]piperazine-1-carboxamide [Escherichia coli]; N-[(2S,3R)-3-hydroxy-1-(hydroxyamino)-1-oxobutan-2-yl]-4-[4-[(4-hydroxyphenyl)ethynyl]phenyl]piperazine-1-carboxamide [Escherichia coli]; N-[(2S,3R)-3-hydroxy-1-(hydroxyamino)-1-oxobutan-2-yl]-4-[4-[(pyrazin-2-yl)ethynyl]phenyl]piperazine-1-carboxamide [Escherichia coli]; N-[(2S,3R)-3-hydroxy-1-(hydroxyamino)-1-oxobutan-2-yl]-4-[4-[(pyridin-2-yl)ethynyl]phenyl]piperazine-1-carboxamide [Escherichia coli]; N-[(2S,3R)-3-hydroxy-1-(hydroxyamino)-1-oxobutan-2-yl]-4-[4-[(pyridin-3-yl)ethynyl]phenyl]piperazine-1-carboxamide [Escherichia coli]; N-[(2S,3R)-3-hydroxy-1-(hydroxyamino)-1-oxobutan-2-yl]-4-[4-[(pyridin-4-yl)ethynyl]phenyl]piperazine-1-carboxamide [Escherichia coli]; N-[(2S,3R)-3-hydroxy-1-(hydroxyamino)-1-oxobutan-2-yl]-4-[4-[(thiophen-2-yl)ethynyl]phenyl]piperazine-1-carboxamide [Escherichia coli]; N-[1-(hydroxyamino)-1-oxopropan-2-yl]-4-(phenylethynyl)benzamide [Pseudomonas aeruginosa]; N-[1-(hydroxyamino)-2-methyl-1-oxopropan-2-yl]-4-(phenylethynyl)benzamide [Pseudomonas aeruginosa]; N-[1-(hydroxyamino)-3-methyl-1-oxobutan-2-yl]-4-(phenylethynyl)benzamide [Pseudomonas aeruginosa]
Inhibitors (-): N-[1-(hydroxycarbamoyl)cyclobutyl]-4-(phenylethynyl)benzamide [Pseudomonas aeruginosa]; N-[1-(hydroxycarbamoyl)cyclohexyl]-4-(phenylethynyl)benzamide [Pseudomonas aeruginosa]; N-[2-(hydroxyamino)-2-oxoethyl]-4-(phenylethynyl)benzamide [Pseudomonas aeruginosa]; N-[3-hydroxy-1-(hydroxyamino)-2-methyl-1-oxopropan-2-yl][1,1'-biphenyl]-4-carboxamide [Pseudomonas aeruginosa]; N1-hydroxy-N2-[4-(phenylethynyl)benzoyl]-N4-prop-2-yn-1-yl-L-aspartamide [Pseudomonas aeruginosa]; N1-hydroxy-N4-(2-methoxyethyl)-N2-[4-(phenylethynyl)benzoyl]-L-aspartamide [Pseudomonas aeruginosa]; N1-hydroxy-N4-(3-hydroxypropyl)-N2-[4-(phenylethynyl)benzoyl]-L-aspartamide [Pseudomonas aeruginosa]; [2-[(4R)-4-(hydroxycarbamoyl)-4,5-dihydro-1,3-oxazol-2-yl]phenyl]methyl benzoate (0.001 mg/ml, 35% inhibition) [Escherichia coli]
Ki: 0.000008 mM for N-[(2S,3R)-3-hydroxy-1-(hydroxyamino)-1-oxobutan-2-yl]-4-([4-[(morpholin-4-yl)methyl]phenyl]ethynyl)benzamide (pH not specified in the publication, 30°C) [Escherichia coli]; 0.000066 mM for N-hydroxy-2-[(1S)-2-hydroxy-1-[4-(phenylethynyl)phenyl]ethoxy]acetamide (pH not specified in the publication, 30°C) [Escherichia coli]; 0.000095 mM for N-hydroxy-2-[(1S)-2-hydroxy-1-[4-([4-[(morpholin-4-yl)methyl]phenyl]ethynyl)phenyl]ethoxy]acetamide (pH not specified in the publication, 30°C) [Escherichia coli]; 0.000358 mM for (2S)-N,3-dihydroxy-2-[(1S)-2-hydroxy-1-[4-([4-[(morpholin-4-yl)methyl]phenyl]ethynyl)phenyl]ethoxy]propanamide (pH not specified in the publication, 30°C) [Escherichia coli]; 0.00145 mM for N-hydroxy-2-[[4-([4-[(morpholin-4-yl)methyl]phenyl]ethynyl)phenyl]methoxy]acetamide (pH not specified in the publication, 30°C) [Escherichia coli]; 0.0044 mM for N-hydroxy-2-[(1R)-2-hydroxy-1-[4-(phenylethynyl)phenyl]ethoxy]acetamide (pH not specified in the publication, 30°C) [Escherichia coli]; 0.0273 mM for N-hydroxy-2-[(1R)-2-hydroxy-1-[4-([4-[(morpholin-4-yl)methyl]phenyl]ethynyl)phenyl]ethoxy]acetamide (pH not specified in the publication, 30°C) [Escherichia coli]; 0.0276 mM for (2S)-N,3-dihydroxy-2-[(1S)-2-hydroxy-1-[4-(phenylethynyl)phenyl]ethoxy]propanamide (pH not specified in the publication, 30°C) [Escherichia coli]; 0.19 mM for 1,5-anhydro-2-deoxy-2-[2-(hydroxyamino)-2-oxoethyl]-3-O-[(3S)-3-hydroxyhexadecanoyl]-D-glucitol (pH not specified in the publication, 30°C) [Escherichia coli]; 0.65 mM for 1,5-anhydro-2-deoxy-2-[2-(hydroxyamino)-2-oxoethyl]-3-O-tetradecanoyl-D-glucitol (pH not specified in the publication, 30°C) [Escherichia coli]
IC50: 0.0000002 mM for N-hydroxy-4-([[4-([4-[(morpholin-4-yl)methyl]phenyl]ethynyl)phenyl]sulfanyl]methyl)oxane-4-carboxamide (pH not specified in the publication, 30°C) [Pseudomonas aeruginosa]; 0.0000003 mM for N-[(2S)-3-hydroxy-1-(hydroxyamino)-3-methyl-1-oxobutan-2-yl]-4-[4-(phenylethynyl)phenyl]piperazine-1-carboxamide (pH not specified in the publication, 30°C) [Escherichia coli]; 0.0000004 mM for (2S,3S)-2-[([1,1'-biphenyl]-4-yl)methoxy]-N,3-dihydroxy-2-methyl-3-(1,2-oxazol-3-yl)propanamide (pH not specified in the publication, 30°C) [Pseudomonas aeruginosa]; 0.0000004 mM for (2S,3S)-2-[([1,1'-biphenyl]-4-yl)methoxy]-N,3-dihydroxy-2-methyl-3-(1H-pyrazol-5-yl)propanamide (pH not specified in the publication, 30°C) [Pseudomonas aeruginosa]; 0.0000004 mM for (2S,3S)-2-[([1,1'-biphenyl]-4-yl)methoxy]-N,3-dihydroxy-2-methyl-3-(5-methyl-1,2-oxazol-3-yl)propanamide (pH not specified in the publication, 30°C) [Pseudomonas aeruginosa]; 0.000000511 mM for (2R)-N-hydroxy-2-(methanesulfonyl)-2-methyl-4-(5-phenyl-1,2-oxazol-3-yl)butanamide (pH not specified in the publication, 30°C) [Pseudomonas aeruginosa]; 0.00000052 mM for (2R)-4-[4-(4-chloro-2,3-difluorophenyl)-2-oxopyridin-1(2H)-yl]-N-hydroxy-2-(methanesulfonyl)-2-methylbutanamide (pH not specified in the publication, 30°C) [Pseudomonas aeruginosa]; 0.00000053 mM for (2R)-N-hydroxy-2-(methanesulfonyl)-2-methyl-4-[2-oxo-4-[4-(2H-1,2,3-triazol-2-yl)phenyl]pyridin-1(2H)-yl]butanamide (pH not specified in the publication, 30°C) [Pseudomonas aeruginosa]; 0.0000006 mM for (2S,3S)-2-[([1,1'-biphenyl]-4-yl)methoxy]-N,3-dihydroxy-3-[5-(hydroxymethyl)-1,2-oxazol-3-yl]-2-methylpropanamide (pH not specified in the publication, 30°C) [Pseudomonas aeruginosa]; 0.00000064 mM for (2R)-4-(4'-cyano[1,1'-biphenyl]-4-yl)-N-hydroxy-2-(methanesulfonyl)-2-methylbutanamide (pH not specified in the publication, 30°C) [Pseudomonas aeruginosa]; 0.000000657 mM for (2R)-4-[4-(4-chloro-2-fluorophenyl)-1H-1,2,3-triazol-1-yl]-N-hydroxy-2-(methanesulfonyl)-2-methylbutanamide (pH not specified in the publication, 30°C) [Pseudomonas aeruginosa]; 0.0000008 mM for (2S,3R)-2-[([1,1'-biphenyl]-4-yl)methoxy]-N,3-dihydroxy-2-methyl-3-(1,2-oxazol-5-yl)propanamide (pH not specified in the publication, 30°C) [Pseudomonas aeruginosa]; 0.0000008 mM for (2S,3S)-2-[([1,1'-biphenyl]-4-yl)methoxy]-N,3-dihydroxy-3-(1H-imidazol-5-yl)-2-methylpropanamide (pH not specified in the publication, 30°C) [Pseudomonas aeruginosa]; 0.00000085 mM for (2R)-N-hydroxy-2-(methanesulfonyl)-2-methyl-4-(4-phenyl-1H-1,2,3-triazol-1-yl)butanamide (pH not specified in the publication, 30°C) [Pseudomonas aeruginosa]; 0.000000912 mM for (2R)-4-[4-(4-chloro-3-fluorophenyl)-1H-1,2,3-triazol-1-yl]-N-hydroxy-2-(methanesulfonyl)-2-methylbutanamide (pH not specified in the publication, 30°C) [Pseudomonas aeruginosa]; 0.0000011 mM for (2R)-4-[4-(2-fluoro-4-methoxyphenyl)-2-oxopyridin-1(2H)-yl]-N-hydroxy-2-(methanesulfonyl)-2-methylbutanamide (pH not specified in the publication, 30°C) [Pseudomonas aeruginosa]; 0.0000011 mM for (2R)-4-[4-(4-chloro-2-fluorophenyl)-2-oxopyridin-1(2H)-yl]-N-hydroxy-2-(methanesulfonyl)-2-methylbutanamide (pH not specified in the publication, 30°C) [Pseudomonas aeruginosa]; 0.0000011 mM for (2R)-N-hydroxy-2-(methanesulfonyl)-2-methyl-4-[2-oxo-4-[4-(1,3-thiazol-2-yl)phenyl]pyridin-1(2H)-yl]butanamide (pH not specified in the publication, 30°C) [Pseudomonas aeruginosa]; 0.0000011 mM for (2R)-N-hydroxy-2-(methanesulfonyl)-2-methyl-4-[4-[4-(1,2-oxazol-3-yl)phenyl]-2-oxopyridin-1(2H)-yl]butanamide (pH not specified in the publication, 30°C) [Pseudomonas aeruginosa]; 0.0000012 mM for (2R)-4-[4-(2-fluoro-4-methoxyphenyl)-1H-1,2,3-triazol-1-yl]-N-hydroxy-2-(methanesulfonyl)-2-methylbutanamide (pH not specified in the publication, 30°C) [Pseudomonas aeruginosa]; 0.0000012 mM for (2R)-4-[4-(2H-1,3-benzodioxol-5-yl)phenyl]-N-hydroxy-2-(methanesulfonyl)-2-methylbutanamide (pH not specified in the publication, 30°C) [Pseudomonas aeruginosa]; 0.0000012 mM for (2R)-N-hydroxy-2-(methanesulfonyl)-2-methyl-4-[2-oxo-4-[4-(pyridin-4-yl)phenyl]pyridin-1(2H)-yl]butanamide (pH not specified in the publication, 30°C) [Pseudomonas aeruginosa]
IC50: 0.0000012 mM for (2R)-N-hydroxy-2-(methanesulfonyl)-2-methyl-4-[4-(naphthalen-2-yl)-2-oxopyridin-1(2H)-yl]butanamide (pH not specified in the publication, 30°C) [Pseudomonas aeruginosa]; 0.0000012 mM for (2R)-N-hydroxy-2-(methanesulfonyl)-4-[4-[4-(5-methoxypyrimidin-2-yl)phenyl]-2-oxopyridin-1(2H)-yl]-2-methylbutanamide (pH not specified in the publication, 30°C) [Pseudomonas aeruginosa]; 0.0000013 mM for (2R)-N-hydroxy-2-(methanesulfonyl)-2-methyl-4-[2-oxo-4-[4-(pyridin-2-yl)phenyl]pyridin-1(2H)-yl]butanamide (pH not specified in the publication, 30°C) [Pseudomonas aeruginosa]; 0.00000136 mM for (2R)-4-(2'-fluoro[1,1'-biphenyl]-4-yl)-N-hydroxy-2-(methanesulfonyl)-2-methylbutanamide (pH not specified in the publication, 30°C) [Pseudomonas aeruginosa]; 0.00000137 mM for (2R)-4-([1,1'-biphenyl]-4-yl)-N-hydroxy-2-(methanesulfonyl)-2-methylbutanamide (pH not specified in the publication, 30°C) [Pseudomonas aeruginosa]; 0.00000139 mM for (2R)-N-hydroxy-2-(methanesulfonyl)-2-methyl-4-[4-(4-methylphenyl)-1H-1,2,3-triazol-1-yl]butanamide (pH not specified in the publication, 30°C) [Pseudomonas aeruginosa]; 0.0000015 mM for (2R)-N-hydroxy-2-(methanesulfonyl)-2-methyl-4-[2-oxo-4-(2,3,4-trifluorophenyl)pyridin-1(2H)-yl]butanamide (pH not specified in the publication, 30°C) [Pseudomonas aeruginosa]; 0.00000161 mM for (2R)-N-hydroxy-2-(methanesulfonyl)-2-methyl-4-(4-phenyl-1H-pyrazol-1-yl)butanamide (pH not specified in the publication, 30°C) [Pseudomonas aeruginosa]; 0.00000167 mM for (2R)-4-[4-(3,4-dichlorophenyl)-1H-1,2,3-triazol-1-yl]-N-hydroxy-2-(methanesulfonyl)-2-methylbutanamide (pH not specified in the publication, 30°C) [Pseudomonas aeruginosa]; 0.0000017 mM for N-hydroxy-4-[(4-[[4-([4-[2-(morpholin-4-yl)-2-oxoethyl]piperazin-1-yl]methyl)phenyl]ethynyl]phenoxy)methyl]oxane-4-carboxamide (pH not specified in the publication, 30°C) [Pseudomonas aeruginosa]; 0.00000174 mM for (2R)-4-(4'-fluoro[1,1'-biphenyl]-4-yl)-N-hydroxy-2-(methanesulfonyl)-2-methylbutanamide (pH not specified in the publication, 30°C) [Pseudomonas aeruginosa]; 0.0000018 mM for (2R)-4-[4-(2-fluoro-3-methoxyphenyl)-2-oxopyridin-1(2H)-yl]-N-hydroxy-2-(methanesulfonyl)-2-methylbutanamide (pH not specified in the publication, 30°C) [Pseudomonas aeruginosa]; 0.0000018 mM for (2R)-N-hydroxy-2-(methanesulfonyl)-2-methyl-4-[2-oxo-4-(phenylethynyl)pyridin-1(2H)-yl]butanamide (pH not specified in the publication, 30°C) [Pseudomonas aeruginosa]; 0.00000185 mM for (2R)-N-hydroxy-4-[4'-(hydroxyacetyl)[1,1'-biphenyl]-4-yl]-2-(methanesulfonyl)-2-methylbutanamide (pH not specified in the publication, 30°C) [Pseudomonas aeruginosa]; 0.00000187 mM for (2R)-4-[4-(3,4-difluorophenyl)-1H-1,2,3-triazol-1-yl]-N-hydroxy-2-(methanesulfonyl)-2-methylbutanamide (pH not specified in the publication, 30°C) [Pseudomonas aeruginosa]; 0.00000195 mM for (2R)-4-[4-(2,3-dichlorophenyl)-1H-1,2,3-triazol-1-yl]-N-hydroxy-2-(methanesulfonyl)-2-methylbutanamide (pH not specified in the publication, 30°C) [Pseudomonas aeruginosa]; 0.000002 mM for (2R)-4-[4-(3-fluoro-4-methoxyphenyl)-2-oxopyridin-1(2H)-yl]-N-hydroxy-2-(methanesulfonyl)-2-methylbutanamide (pH not specified in the publication, 30°C) [Pseudomonas aeruginosa]; 0.000002 mM for (2R)-N-hydroxy-2-(methanesulfonyl)-4-[4-[4-(2-methoxypyrimidin-5-yl)phenyl]-2-oxopyridin-1(2H)-yl]-2-methylbutanamide (pH not specified in the publication, 30°C) [Pseudomonas aeruginosa]; 0.000002 mM for N-hydroxy-4-[(4-[[4-([4-[2-(1H-imidazol-1-yl)ethyl]piperazin-1-yl]methyl)phenyl]ethynyl]phenoxy)methyl]oxane-4-carboxamide (pH not specified in the publication, 30°C) [Pseudomonas aeruginosa]; 0.000002 mM for N-[(2S,3R)-3-hydroxy-1-(hydroxyamino)-1-oxobutan-2-yl]-4-(phenylethynyl)benzamide (pH not specified in the publication, 30°C) [Pseudomonas aeruginosa]; 0.0000021 mM for N-[(2S,3R)-3-hydroxy-1-(hydroxyamino)-1-oxobutan-2-yl]-4-[4-(phenylethynyl)phenyl]piperidine-1-carboxamide (pH not specified in the publication, 30°C) [Escherichia coli]; 0.0000022 mM for (2R)-4-[4-(2-fluorophenyl)-2-oxopyridin-1(2H)-yl]-N-hydroxy-2-(methanesulfonyl)-2-methylbutanamide (pH not specified in the publication, 30°C) [Pseudomonas aeruginosa]
IC50: 0.0000023 mM for (2R)-4-(5-fluoro-2-oxo-4-phenylpyridin-1(2H)-yl)-N-hydroxy-2-(methanesulfonyl)-2-methylbutanamide (pH not specified in the publication, 30°C) [Pseudomonas aeruginosa]; 0.00000232 mM for (2R)-4-[5-(2-fluoro-4-methoxyphenyl)-1,2-oxazol-3-yl]-N-hydroxy-2-(methanesulfonyl)-2-methylbutanamide (pH not specified in the publication, 30°C) [Pseudomonas aeruginosa]; 0.0000024 mM for N-[(2S,3R)-3-hydroxy-1-(hydroxyamino)-1-oxobutan-2-yl]-4-[4-(phenylethynyl)phenyl]piperazine-1-carboxamide (pH not specified in the publication, 30°C) [Escherichia coli]; 0.0000025 mM for 4-([1,1'-biphenyl]-4-yl)-N-[(2S)-3-hydroxy-1-(hydroxyamino)-3-methyl-1-oxobutan-2-yl]piperidine-1-carboxamide (pH not specified in the publication, 30°C) [Escherichia coli]; 0.0000026 mM for (2R)-N-hydroxy-2-(methanesulfonyl)-4-[4-(4-methoxyphenyl)-2-oxopyridin-1(2H)-yl]-2-methylbutanamide (pH not specified in the publication, 30°C) [Pseudomonas aeruginosa]; 0.0000026 mM for 4-([4-[(4-[[(2R,6S)-2,6-dimethylmorpholin-4-yl]methyl]phenyl)ethynyl]phenoxy]methyl)-N-hydroxyoxane-4-carboxamide (pH not specified in the publication, 30°C) [Pseudomonas aeruginosa]; 0.00000266 mM for (2R)-4-[5-(2,3-dichlorophenyl)-1,2-oxazol-3-yl]-N-hydroxy-2-(methanesulfonyl)-2-methylbutanamide (pH not specified in the publication, 30°C) [Pseudomonas aeruginosa]; 0.0000027 mM for N-hydroxy-4-[(4-[[4-([4-[2-(morpholin-4-yl)ethyl]piperazin-1-yl]methyl)phenyl]ethynyl]phenoxy)methyl]oxane-4-carboxamide (pH not specified in the publication, 30°C) [Pseudomonas aeruginosa]; 0.0000029 mM for (2R)-4-[4-(4-fluorophenyl)-2-oxopyridin-1(2H)-yl]-N-hydroxy-2-(methanesulfonyl)-2-methylbutanamide (pH not specified in the publication, 30°C) [Pseudomonas aeruginosa]; 0.00000293 mM for (2R)-N-hydroxy-2-(methanesulfonyl)-2-methyl-4-[3-(4-methylphenyl)-1,2-oxazol-5-yl]butanamide (pH not specified in the publication, 30°C) [Pseudomonas aeruginosa]; 0.000003 mM for (2R)-4-[4-(3-fluorophenyl)-2-oxopyridin-1(2H)-yl]-N-hydroxy-2-(methanesulfonyl)-2-methylbutanamide (pH not specified in the publication, 30°C) [Pseudomonas aeruginosa]; 0.000003 mM for (2R)-N-hydroxy-2-(methanesulfonyl)-2-methyl-4-(1-phenyl-1H-1,2,3-triazol-4-yl)butanamide (pH not specified in the publication, 30°C) [Pseudomonas aeruginosa]; 0.000003 mM for (2S,3R)-2-[([1,1'-biphenyl]-4-yl)methoxy]-N,3-dihydroxy-2-methyl-3-(1,3-oxazol-2-yl)propanamide (pH not specified in the publication, 30°C) [Pseudomonas aeruginosa]; 0.000003 mM for (2S,3S)-2-[([1,1'-biphenyl]-4-yl)methoxy]-N,3-dihydroxy-2-methylbutanamide (pH not specified in the publication, 30°C) [Pseudomonas aeruginosa]; 0.000003 mM for 4-[[4-([4-[(4-acetylpiperazin-1-yl)methyl]phenyl]ethynyl)phenoxy]methyl]-N-hydroxyoxane-4-carboxamide (pH not specified in the publication, 30°C) [Pseudomonas aeruginosa]; 0.000003 mM for N-[(2S,3R)-3-hydroxy-1-(hydroxyamino)-1-oxobutan-2-yl]-4-(4-[[4-(morpholin-4-yl)phenyl]ethynyl]phenyl)piperazine-1-carboxamide (pH not specified in the publication, 30°C) [Escherichia coli]; 0.00000302 mM for (2R)-N-hydroxy-2-(methanesulfonyl)-2-methyl-4-(3-phenyl-1,2-oxazol-5-yl)butanamide (pH not specified in the publication, 30°C) [Pseudomonas aeruginosa]; 0.0000031 mM for N-hydroxy-4-[[4-([4-[(morpholin-4-yl)methyl]phenyl]ethynyl)benzene-1-sulfinyl]methyl]oxane-4-carboxamide (pH not specified in the publication, 30°C) [Pseudomonas aeruginosa]; 0.0000032 mM for (2R)-N-hydroxy-2-(methanesulfonyl)-2-methyl-4-[2-oxo-4-[(E)-2-phenylethenyl]pyridin-1(2H)-yl]butanamide (pH not specified in the publication, 30°C) [Pseudomonas aeruginosa]; 0.0000033 mM for 4-([1,1'-biphenyl]-4-yl)-N-hydroxy-2-(hydroxymethyl)-2-methylbutanamide (pH not specified in the publication, 30°C) [Pseudomonas aeruginosa]; 0.00000354 mM for (2R)-4-(3'-chloro[1,1'-biphenyl]-4-yl)-N-hydroxy-2-(methanesulfonyl)-2-methylbutanamide (pH not specified in the publication, 30°C) [Pseudomonas aeruginosa]; 0.0000036 mM for (2R)-N-hydroxy-2-(methanesulfonyl)-2-methyl-4-(2-oxo-4-phenylpyridin-1(2H)-yl)butanamide (pH not specified in the publication, 30°C) [Pseudomonas aeruginosa]
IC50: 0.0000037 mM for (2R)-N-hydroxy-2-(methanesulfonyl)-4-[4-(3-methoxyphenyl)-2-oxopyridin-1(2H)-yl]-2-methylbutanamide (pH not specified in the publication, 30°C) [Pseudomonas aeruginosa]; 0.0000039 mM for (2R)-4-[4-(3,5-difluorophenyl)-2-oxopyridin-1(2H)-yl]-N-hydroxy-2-(methanesulfonyl)-2-methylbutanamide (pH not specified in the publication, 30°C) [Pseudomonas aeruginosa]; 0.000004 mM for (2S,3R)-2-[([1,1'-biphenyl]-4-yl)methoxy]-N,3-dihydroxy-2-methylbutanamide (pH not specified in the publication, 30°C) [Pseudomonas aeruginosa]; 0.000004 mM for N-[(2S,3R)-3-hydroxy-1-(hydroxyamino)-1-oxobutan-2-yl]-4-[4-[(4-hydroxyphenyl)ethynyl]phenyl]piperazine-1-carboxamide (pH not specified in the publication, 30°C) [Escherichia coli]; 0.000004 mM for N-[(2S,3R)-3-hydroxy-1-(hydroxyamino)-1-oxobutan-2-yl]-4-[4-[(pyridin-4-yl)ethynyl]phenyl]piperazine-1-carboxamide (pH not specified in the publication, 30°C) [Escherichia coli]; 0.0000041 mM for (2R)-4-[4-(cyclohex-1-en-1-yl)-2-oxopyridin-1(2H)-yl]-N-hydroxy-2-(methanesulfonyl)-2-methylbutanamide (pH not specified in the publication, 30°C) [Pseudomonas aeruginosa]; 0.0000044 mM for (2R)-4-[3-(2-fluoro-4-methoxyphenyl)-1,2-oxazol-5-yl]-N-hydroxy-2-(methanesulfonyl)-2-methylbutanamide (pH not specified in the publication, 30°C) [Pseudomonas aeruginosa]; 0.0000044 mM for (2R)-4-[4-(2,5-difluorophenyl)-2-oxopyridin-1(2H)-yl]-N-hydroxy-2-(methanesulfonyl)-2-methylbutanamide (pH not specified in the publication, 30°C) [Pseudomonas aeruginosa]; 0.0000044 mM for (2S)-N1-hydroxy-2-[4-(phenylethynyl)benzamido]butanediamide (pH not specified in the publication, 30°C) [Pseudomonas aeruginosa]; 0.0000044 mM for N-hydroxy-4-[[4-([4-[(morpholin-4-yl)methyl]phenyl]ethynyl)phenoxy]methyl]oxane-4-carboxamide (pH not specified in the publication, 30°C) [Pseudomonas aeruginosa]; 0.00000471 mM for (2R)-4-[4-(2-chloro-4-methoxyphenyl)-1H-1,2,3-triazol-1-yl]-N-hydroxy-2-(methanesulfonyl)-2-methylbutanamide (pH not specified in the publication, 30°C) [Pseudomonas aeruginosa]; 0.0000048 mM for (2R)-4-[4-(2,6-difluorophenyl)-2-oxopyridin-1(2H)-yl]-N-hydroxy-2-(methanesulfonyl)-2-methylbutanamide (pH not specified in the publication, 30°C) [Pseudomonas aeruginosa]; 0.0000049 mM for (2R)-4-(3-fluoro-2-oxo-4-phenylpyridin-1(2H)-yl)-N-hydroxy-2-(methanesulfonyl)-2-methylbutanamide (pH not specified in the publication, 30°C) [Pseudomonas aeruginosa]; 0.000005 mM for 4-[4-[(4-chlorophenyl)ethynyl]phenyl]-N-[(2S,3R)-3-hydroxy-1-(hydroxyamino)-1-oxobutan-2-yl]piperazine-1-carboxamide (pH not specified in the publication, 30°C) [Escherichia coli]; 0.00000516 mM for (2R)-4-[4-(benzyloxy)phenyl]-N-hydroxy-2-(methanesulfonyl)-2-methylbutanamide (pH not specified in the publication, 30°C) [Pseudomonas aeruginosa]; 0.0000053 mM for (2R)-4-[4-(3,5-dimethylphenyl)-2-oxopyridin-1(2H)-yl]-N-hydroxy-2-(methanesulfonyl)-2-methylbutanamide (pH not specified in the publication, 30°C) [Pseudomonas aeruginosa]; 0.0000053 mM for N-[(2S)-3-hydroxy-1-(hydroxyamino)-1-oxopropan-2-yl]-4-(phenylethynyl)benzamide (pH not specified in the publication, 30°C) [Pseudomonas aeruginosa]; 0.0000053 mM for N1-hydroxy-N4-(3-hydroxypropyl)-N2-[4-(phenylethynyl)benzoyl]-L-aspartamide (pH not specified in the publication, 30°C) [Pseudomonas aeruginosa]; 0.00000532 mM for (2R)-4-[3-(2-fluoro-3-methoxyphenyl)-1,2-oxazol-5-yl]-N-hydroxy-2-(methanesulfonyl)-2-methylbutanamide (pH not specified in the publication, 30°C) [Pseudomonas aeruginosa]; 0.0000056 mM for 4-([1,1'-biphenyl]-4-yl)-N-[(2S,3R)-3-hydroxy-1-(hydroxyamino)-1-oxobutan-2-yl]piperazine-1-carboxamide (pH not specified in the publication, 30°C) [Escherichia coli]; 0.0000058 mM for 4-[(4-[[4-([2-[(dimethylamino)methyl]morpholin-4-yl]methyl)phenyl]ethynyl]phenoxy)methyl]-N-hydroxyoxane-4-carboxamide (pH not specified in the publication, 30°C) [Pseudomonas aeruginosa]; 0.000006 mM for (2R)-N-hydroxy-2-(methanesulfonyl)-2-methyl-4-[2-oxo-4-(2-phenylethyl)pyridin-1(2H)-yl]butanamide (pH not specified in the publication, 30°C) [Pseudomonas aeruginosa]